Regulon: PdhR regulon
Organism: Shewanella frigidimarina NCIMB 400
Source: RegPrecise 3
Regulator type: Transcription factor
Regulation mode: repressor
Size: 12 genes in 5 operons
Method: comparative genomics reconstruction; positions are relative to the first gene's start codon
Biological process: Pyruvate metabolism
Effector: Pyruvate
Regulator family: GntR/Others
Regulator locus tag: Sfri_3778
Regulog: PdhR - Shewanellaceae

Regulated operons:
Operon pflX
  Site: AATTGGTCTTACCAAGA at -203 (score 5.8)
  pflX (Sfri_2472): pyruvate formate lyase-related hypothetical transporter
Operon aceB-aceA
  Site: TGTTGGTAAGACCATTT at -299 (score 5.2)
  aceB (Sfri_1101): Malate synthase (EC 2.3.3.9)
  aceA (Sfri_1102): Isocitrate lyase (EC 4.1.3.1)
Operon pdhR-aceE-aceF-lpdA
  Sites: AAATGGTCTGACCCCTT at -186 (score 4.8); AATTGGTAAGACCAATT at -49 (score 6.4)
  pdhR (Sfri_3778): Transcriptional repressor for pyruvate dehydrogenase complex, GntR family
  aceE (Sfri_3777): Pyruvate dehydrogenase E1 component (EC 1.2.4.1)
  aceF (Sfri_3776): Dihydrolipoamide acetyltransferase component of pyruvate dehydrogenase complex (EC 2.3.1.12)
  lpdA (Sfri_3775): Dihydrolipoamide dehydrogenase of pyruvate dehydrogenase complex (EC 1.8.1.4) @ Dihydrolipoamide dehydrogenase (EC 1.8.1.4)
Operon oadG-oadA-oadB
  Site: TTTTGGTAAGACCAATT at -299 (score 5.7)
  oadG (Sfri_1065): Oxaloacetate decarboxylase gamma chain (EC 4.1.1.3)
  oadA (Sfri_1066): Oxaloacetate decarboxylase alpha chain (EC 4.1.1.3)
  oadB (Sfri_1067): Oxaloacetate decarboxylase beta chain (EC 4.1.1.3)
Operon pflB-pflA
  Site: AATTGGTCTTACCATTT at -216 (score 5.9)
  pflB (Sfri_2473): Pyruvate formate-lyase (EC 2.3.1.54)
  pflA (Sfri_2474): Pyruvate formate-lyase activating enzyme (EC 1.97.1.4)
